A drug

Properties:
Formula: C19H24N2O4
Exact mass: 344.1736
Mol weight: 344.40

Efficacy:
Antiarrhythmic, Cardiac depressant, Vasodilator, beta-Adrenergic receptor antagonist

Targets:
ADRB

Pathways of the targets:
Neuroactive ligand-receptor interaction (hsa04080)
Adrenergic signaling in cardiomyocytes (hsa04261)

Interactions:
DDI search

Class:
Cardiovascular agent
DG01653  Antiarrhythmics
DG01806  Class II antiarrhythmic agent

This drug is Tolamolol (USAN/INN).
KEGG drug D06176

Classification:
Drug groups > Cardiovascular agent > DG01653  Antiarrhythmics > DG01806  Class II antiarrhythmic agent
Target-based classification of drugs > G Protein-coupled receptors > Rhodopsin family > Adrenaline > ADRB

Comment:
Propranolol derivative

Cross-references:
CAS: 38103-61-6
PubChem: 47207834
LigandBox: D06176
J-GLOBAL: J19.673H
